aminopropanol phosphate biosynthesis II in an organism that the file does not name
Subsystem of OptFlux repository model iMF721, a genome-scale metabolic model of an organism that the file does not name. It holds 1 reaction.
The model file names no subsystems; reactions are grouped by the subsystem or pathway that their identifiers have in BiGG, VMH, KEGG or MetaCyc, so a group may be only a fragment of its pathway.

- H+ + L-2-Amino-acetoacetate -> CO2 + Aminoacetone in the cytosol. L-2-amino-3-oxobutanoate decarboxylation (spontaneous), spontaneous (no gene).